Type: synthetic organic

Targets:
- DP1 receptor [PTGDR] (agonist, full agonist; pKi 7.4; human; PMID 15755909)
- DP2 receptor [PTGDR2] (agonist, full agonist; pKi 7.3; human; PMID 15755909)

Ligand: L-888,291